Pathway figure: Working model for ARF6-GTP-induced signaling during cyst development
Paper: Unregulated ARF6 Activation in Epithelial Cysts Generates Hyperactive Signaling Endosomes and Disrupts Morphogenesis. Jogender S. Tushir, et al. Mol Biol Cell. 2010 Jul 1;21(13):2355-2366. PMC2893997, F7

Caption: Working model for ARF6-GTP-induced signaling during cyst development. Increased ARF6-GTP levels lead to enhanced PLD activation, and potentially, the recruitment of nm23H1, to facilitate growth factor internalization into signaling endosomes. Signaling endosomes serve as platforms for constitutive receptor signaling. PA enrichment on these vesicular compartments could be important for recruitment of downstream signaling molecules. The type of signaling response elicited is probably dependent on the cell type. In MDCK cysts, elevated ARF6-GTP leads to activation of the ERK signaling pathway.
